Organism: Mycobacterium leprae (strain Br4923)

Sub-pathway: S-adenosyl-L-methionine from L-methionine
Step 1 of 1: S-adenosylmethionine synthase, gene metK (MLBr00544), UniProt B8ZUM2, EC 2.5.1.6
  L-methionine + ATP + H2O = S-adenosyl-L-methionine + phosphate + diphosphate [RHEA:21080]
  Cofactors: Mg(2+), K(+)
  Location: Cytoplasm
  Evidence for the pathway: by sequence model

Pathway: S-adenosyl-L-methionine biosynthesis (amino-acid biosynthesis) in Mycobacterium leprae (strain Br4923).
